RPF2 (Homo sapiens): relations recorded in Comparative Toxicogenomics Database
This database curates links between chemicals and genes. Its gene-to-gene pairs are inferred by rule, often only because both genes are linked to the same chemical, so the cited papers may not show a direct effect.

RPF2 has its expression controlled by INS [PMID 28628672].
RPF2 has its state changed by ABCC1 [PMID 12018890, 23052202, 26598702]; AQP7 [PMID 11972053, 32406909]; AQP9 [PMID 11972053, 15336539, 16968895, 19100828, 19341753, 23563754 and 3 more]; AS3MT [PMID 28537708, 32406909]; CSF3 [PMID 22940758, 26598702]; CTSL [PMID 23968587, 32406909]; GSTO1 [PMID 16930657, 32406909]; PNP [PMID 12928150, 19248796, 32406909]; SLC2A1 [PMID 17064664, 26598702]; SLCO1B1 [PMID 16479312, 32406909].
RPF2 is affected by 17beta-estradiol [PMID 22574217, 31614463]; 3-isobutyl-1-methyl-7H-xanthine [PMID 28628672]; 4,4'-sulfonyldiphenol [PMID 28628672, 31601247, 34186270]; Arsenic Trioxide [PMID 26598702]; Bisphenol B [PMID 34186270]; CGP 52608 [PMID 28238834]; Lactic Acid [PMID 30851411]; N(alpha)-methyl-L-tryptophan [PMID 31054353]; Resveratrol [PMID 23557933]; aflatoxin B1 [PMID 27153756]; all-trans-retinoic acid [PMID 23724009, 33167477]; arsenite(3-) [PMID 32406909]; benzo[a]pyrene diol epoxide I [PMID 19150397]; bisphenol A [PMID 30903817, 33376534, 34186270]; caffeine [PMID 35688186]; chloropicrin [PMID 26352163]; cisplatin [PMID 27392435]; copper(II) sulfate [PMID 19549813]; coumestrol [PMID 19167446]; cyclosporin A [PMID 20106945, 25562108]; dexamethasone [PMID 28628672]; disodium selenite [PMID 18175754]; indometacin [PMID 28628672]; methylparaben [PMID 31745603]; perfluorononanoic acid [PMID 32588087].
RPF2 is affected by phenobarbital [PMID 19159669]; ribonucleotide; silicon dioxide [PMID 25895662]; sunitinib [PMID 31533062]; tunicamycin [PMID 22378314]; valproic acid [PMID 25979313, 29154799].
RPF2 is in a complex with G3BP1; RORA.